Diphenhydramine salicylate (JAN)
KEGG drug D02419

Properties:
* Formula: C17H21NO. C7H6O3
* Exact mass: 393.1940
* Mol weight: 393.47

Efficacy:
* Antiallergic, Antivertigo, H1 receptor antagonist

Targets:
* HRH1

Pathways of the targets:
* Calcium signaling pathway (hsa04020)
* Neuroactive ligand-receptor interaction (hsa04080)

Class:
* Anti-allergic agent
* DG01557  Histamine receptor antagonist
* DG01482  Histamine receptor H1 antagonist

Classification:
* Anatomical Therapeutic Chemical (ATC) classification > D DERMATOLOGICALS > D04 ANTIPRURITICS, INCL. ANTIHISTAMINES, ANESTHETICS, ETC. > D04A ANTIPRURITICS, INCL. ANTIHISTAMINES, ANESTHETICS, ETC. > D04AA Antihistamines for topical use > D04AA32 Diphenhydramine
* Anatomical Therapeutic Chemical (ATC) classification > R RESPIRATORY SYSTEM > R06 ANTIHISTAMINES FOR SYSTEMIC USE > R06A ANTIHISTAMINES FOR SYSTEMIC USE > R06AA Aminoalkyl ethers > R06AA02 Diphenhydramine
* Classification of Japanese OTC drugs > Agents for nervous and sensory systems > 06 Antivertigo drugs (incl. motion/morning sickness remedies)
* Classification of Japanese OTC drugs > Allergic agents > 52 Antihistamine based drugs
* Risk category of Japanese OTC drugs > Second-class OTC drugs > Inorganic and organic chemicals > Diphenhydramine
* Risk category of Japanese OTC drugs > Third-class OTC drugs > Inorganic and organic chemicals > Diphenhydramine
* Drug groups > Anti-allergic agent > DG01557  Histamine receptor antagonist > DG01482  Histamine receptor H1 antagonist > DG00390  Diphenhydramine
* Target-based classification of drugs > G Protein-coupled receptors > Rhodopsin family > Histamine > HRH1

Comment:
* Same as: C14015
* ATC code: D04AA32 R06AA02
* Chemical structure group: DG00390
* Product (DG00390): D00300<JP> D00669<JP/US> D00520<JP/US>
* Product (mixture): D04261<JP> D04425<JP> D08695<JP>

Cross-references:
* CAS: 7491-10-3
* PubChem: 7849477
* ChEBI: 34720 4636
* LigandBox: D02419
* NIKKAJI: J280.985K
